3-methylbutanol biosynthesis (engineered)

Organisms with evidence: Escherichia coli str. K-12 substr. MG1655, Methanocaldococcus jannaschii, Leptospira interrogans serovar Lai str. 56601, Mycosarcoma maydis, Saccharomyces cerevisiae, Arabidopsis thaliana, Nostoc punctiforme PCC 73102, Lactococcus lactis, Homo sapiens
Source: MetaCyc
The source copy stores no step order; order and directions below are inferred from shared metabolites.

Identifier: PWY-6871
Pathway class: Other Biosynthesis
Expected taxonomic range: Saccharomycetes; Bacteria

Reactions in order:
1. acetyl-CoA + 3-methyl-2-oxobutanoate + H2O => (2S)-2-isopropylmalate + coenzyme A + H+ (EC 2.3.3.13; 2-ISOPROPYLMALATESYN-RXN)
   enzyme: 2-isopropylmalate synthase [Escherichia coli], encoded by leuA (b0074); inhibited by L-leucine; located in cytosol
2. (2S)-2-isopropylmalate <=> 2-isopropylmaleate + H2O (EC 4.2.1.33; 3-ISOPROPYLMALISOM-RXN)
   enzyme: (2S)-2-isopropylmalate hydro-lyase (2-isopropylmaleate-forming) [Methanocaldococcus jannaschii], encoded by leuC (MJ0499) + leuD (MJ1277); cofactors: a [4Fe-4S] iron-sulfur cluster
   enzyme: (2S)-2-isopropylmalate hydro-lyase (2-isopropylmaleate-forming) [Leptospira interrogans], encoded by leuC (LA_2095) + leuD (LA_2096)
   enzyme: 3-isopropylmalate dehydratase [Ustilago maydis], encoded by leu1 (UMAG_06010)
3. 2-isopropylmaleate + H2O <=> (2R,3S)-3-isopropylmalate (EC 4.2.1.33; RXN-8991)
   enzyme: (2R,3S)-3-isopropylmalate hydro-lyase (2-isopropylmaleate-forming) [Leptospira interrogans], encoded by leuC (LA_2095) + leuD (LA_2096)
   enzyme: (2R,3S)-3-isopropylmalate hydro-lyase (2-isopropylmaleate-forming) [Methanocaldococcus jannaschii], encoded by leuC (MJ0499) + leuD (MJ1277)
4. (2R,3S)-3-isopropylmalate + NAD+ => (2S)-2-isopropyl-3-oxosuccinate + NADH + H+ (EC 1.1.1.85; 3-ISOPROPYLMALDEHYDROG-RXN)
   enzyme: 3-isopropylmalate dehydrogenase (decarboxylating) [Escherichia coli], encoded by dmlA (b1800); located in cytosol
   enzyme: 3-isopropylmalate dehydrogenase [Escherichia coli], encoded by leuB (b0073); cofactors: Mg2+, Mn2+; located in cytosol
   enzyme: D-malate/3-isopropylmalate dehydrogenase (decarboxylating) [Saccharomyces cerevisiae], encoded by LEU2 (YCL018W)
   enzyme: D-malate/3-isopropylmalate dehydrogenase (decarboxylating) [Arabidopsis thaliana], encoded by IMDH3 (At5g14200); located in chloroplast
   enzyme: D-malate/3-isopropylmalate dehydrogenase (decarboxylating) [Leptospira interrogans], encoded by leuB (LA_2152)
   enzyme: D-malate/3-isopropylmalate dehydrogenase (decarboxylating) [Methanocaldococcus jannaschii], encoded by MJ0720
   enzyme: D-malate/3-isopropylmalate dehydrogenase (decarboxylating) [Nostoc punctiforme], encoded by hphB (B2J8P1)
5. H+ + (2S)-2-isopropyl-3-oxosuccinate => 4-methyl-2-oxopentanoate + CO2 (RXN-7800; spontaneous)
   enzyme: 3-isopropylmalate dehydrogenase [Saccharomyces cerevisiae], encoded by LEU2 (YCL018W)
   enzyme: 3-isopropylmalate dehydrogenase 1, chloroplastic [Arabidopsis thaliana], encoded by IMDH3 (At5g14200); located in chloroplast
   enzyme: 3-isopropylmalate dehydrogenase [Leptospira interrogans], encoded by leuB (LA_2152)
   enzyme: 3-isopropylmalate/3-methylmalate dehydrogenase [Methanocaldococcus jannaschii], encoded by MJ0720
   enzyme: enzyme [Nostoc punctiforme], encoded by hphB (B2J8P1)
   enzyme: D-malate dehydrogenase [decarboxylating] [Escherichia coli], encoded by dmlA (b1800); located in cytosol
   enzyme: 3-isopropylmalate dehydrogenase [Escherichia coli], encoded by leuB (b0073); located in cytosol
6. 4-methyl-2-oxopentanoate + H+ => 3-methylbutanal + CO2 (EC 4.1.1.72; RXN-7692)
   enzyme: keto-isocaproate decarboxylase [Saccharomyces cerevisiae], encoded by THI3 (YDL080C); cofactors: Mg2+, thiamine diphosphate
   enzyme: 4-methyl-2-oxopentanoate decarboxylase [Lactococcus lactis], encoded by kivD (Q684J7)
7. H+ + 3-methylbutanal + NADH <=> 3-methylbutanol + NAD+ (EC 1.1.1.1; RXN-7693)
   enzyme: 3-methylbutanol dehydrogenase [Saccharomyces cerevisiae], encoded by ADH2 (YMR303C), ADH1 (YOL086C), ADH5 (YBR145W), ADH4 (YGL256W)
   enzyme: 3-methlbutanol dehydrogenase [Saccharomyces cerevisiae], encoded by ADH3 (YMR083W)
   enzyme: 3-methylbutanol:NAD+ oxidoreductase [Saccharomyces cerevisiae], encoded by SFA1 (YDL168W)
   enzyme: 3-methylbutanal dehydrogenase [Homo sapiens], encoded by ADH1B (P00325)

Genes (19): leuA, leuC, leuD, leu1, dmlA, leuB, LEU2, IMDH3, MJ0720, hphB, THI3, kivD, ADH2, ADH1, ADH3, SFA1, ADH5, ADH1B, ADH4
